Pathway figure: Mechanism of NOD2 Signaling Blockade by RIP2 Kinase Inhibitors and XIAP BIR2 Antagonists
Paper: Inflammation NODs to Antagonists of RIP2-XIAP Interaction. Shiyu Xia, et al. Mol Cell. 2018 Feb 15;69(4):535-536. PMC6400283, F1
Candidate Homo sapiens genes, from OCR of the figure and alias matching: DPEP1, RIPK2, ARHGEF28, NOD2, XIAP, NFKB1, ATN1, KCNJ11

Caption: Binding of bacterial cell wall component MDP to the LRR of NOD2 triggers NOD2 oligomerization and recruitment of RIP2 via CARD-CARD homotypic interaction. RIP2 KD then dimerizes and associates with the BIR2 domain of the ubiquitin ligase XIAP, causing K63-linked polyubiquitination of RIP2, downstream activation of MAPKs and NF-κB, and production of proinflammatory cytokines. XIAP BIR2-selective antagonists and some RIP2 kinase inhibitors disrupt RIP2-XIAP association to restrain NOD2 signal transduction. Specific domains of the proteins are labeled below the pathway.
